Palmitic Acid (part 6 of 8)
Homo sapiens, Comparative Toxicogenomics Database, MeSH D019308

- [Palmitic Acid affects cholesterol metabolic process] which results in increased abundance of Cholesterol, in Microvessels, Endothelial Cells, Cell Line (PMID 35747990)
- [Palmitic Acid co-treated with Oleic Acid] affects cholesterol metabolic process, in Hep G2 Cells (PMID 32976958)
- [[Palmitic Acid co-treated with Oleic Acid] affects cholesterol metabolic process] which results in increased abundance of Cholesterol, in Hep G2 Cells (PMID 32976958)
- Palmitic Acid results in increased collagen biosynthetic process, in Pluripotent Stem Cells, Hepatocytes (PMID 39506029)
- [Palmitic Acid co-treated with Cisplatin] affects creatinine metabolic process, in Liver, Cell Line, Tumor (PMID 28073184)
- [osteum co-treated with Palmitic Acid co-treated with Glucose co-treated with INS protein co-treated with TNF protein co-treated with IL1B protein co-treated with TNF protein] results in increased cysteine-type endopeptidase activity, in Hep G2 Cells (PMID 32613381)
- [osteum co-treated with Palmitic Acid co-treated with Glucose co-treated with INS protein co-treated with TNF protein co-treated with IL1B protein co-treated with TNF protein] results in increased cysteine-type endopeptidase activity, in Hepatocytes, Cell Line (PMID 32613381)
- [osteum co-treated with Palmitic Acid co-treated with Glucose co-treated with INS protein co-treated with TNF protein co-treated with IL1B protein co-treated with TNF protein] results in increased cysteine-type endopeptidase activity, in Hepatocytes, Cells, Cultured (PMID 32613381)
- acadesine inhibits the reaction [[Glucose co-treated with Palmitic Acid] results in decreased cytochrome-c oxidase activity], in Kidney Tubules, Proximal, Cell Line, Transformed, Mitochondria (PMID 39265716)
- dorsomorphin promotes the reaction [[Glucose co-treated with Palmitic Acid] results in decreased cytochrome-c oxidase activity], in Kidney Tubules, Proximal, Cell Line, Transformed, Mitochondria (PMID 39265716)
- [Glucose co-treated with Palmitic Acid] results in decreased cytochrome-c oxidase activity, in Kidney Tubules, Proximal, Cell Line, Transformed, Mitochondria (PMID 39265716)
- ginkgolide B inhibits the reaction [[[Palmitic Acid co-treated with Oleic Acid] affects fatty acid metabolic process] which results in increased abundance of Fatty Acids, Nonesterified], in Hep G2 Cells (PMID 32976958)
- [Palmitic Acid co-treated with Oleic Acid] affects fatty acid metabolic process, in Hep G2 Cells (PMID 32976958)
- [[Palmitic Acid co-treated with Oleic Acid] affects fatty acid metabolic process] which results in increased abundance of Fatty Acids, Nonesterified, in Hep G2 Cells (PMID 32976958)
- [Uranium affects fatty acid metabolic process] which results in decreased secretion of Palmitic Acid, in Kidney Tubules, Proximal, Epithelial Cells, Cell Line (PMID 35525329)
- [Allopurinol results in increased fatty acid oxidation] which results in increased oxidation of Palmitic Acid, in Liver, Cell Line, Tumor, Mitochondria (PMID 32535746)
- [Amiodarone results in decreased fatty acid oxidation] which results in decreased oxidation of Palmitic Acid, in Liver, Cell Line, Tumor, Mitochondria (PMID 32535746)
- [etomoxir results in decreased fatty acid oxidation] which results in decreased oxidation of Palmitic Acid, in Liver, Cell Line, Tumor, Mitochondria (PMID 32535746)
- [Fluorouracil results in increased fatty acid oxidation] which results in increased oxidation of Palmitic Acid, in Liver, Cell Line, Tumor, Mitochondria (PMID 32535746)
- [Indomethacin results in decreased fatty acid oxidation] which results in decreased oxidation of Palmitic Acid, in Liver, Cell Line, Tumor, Mitochondria (PMID 32535746)
- [Methotrexate results in increased fatty acid oxidation] which results in increased oxidation of Palmitic Acid, in Liver, Cell Line, Tumor, Mitochondria (PMID 32535746)
- [Rifampin results in decreased fatty acid oxidation] which results in decreased oxidation of Palmitic Acid, in Liver, Cell Line, Tumor, Mitochondria (PMID 32535746)
- [Troglitazone results in increased fatty acid oxidation] which results in increased oxidation of Palmitic Acid, in Liver, Cell Line, Tumor, Mitochondria (PMID 32535746)
- [Dexamethasone affects fatty acid transport] results in increased uptake of [Oleic Acid co-treated with Palmitic Acid], in Hep G2 Cells (PMID 35589016)
- Mifepristone inhibits the reaction [[Dexamethasone affects fatty acid transport] results in increased uptake of [Oleic Acid co-treated with Palmitic Acid]], in Hep G2 Cells (PMID 35589016)
- [Palmitic Acid affects mitotic cell cycle process] which results in increased G0 to G1 transition, in Granulosa Cells, Cell Line, Tumor (PMID 40023272)
- Palmitic Acid inhibits the reaction [Arsenic Trioxide results in decreased glucose import], in Hep G2 Cells (PMID 30362509)
- [Cadmium Chloride results in increased abundance of Cadmium] inhibits the reaction [[Palmitic Acid affects glucose metabolic process] which results in decreased metabolism of Glucose], in Hep G2 Cells (PMID 39296152)
- [Cadmium Chloride results in increased abundance of Cadmium] inhibits the reaction [[Palmitic Acid affects glucose metabolic process] which results in increased abundance of Glucose], in Hep G2 Cells (PMID 39296152)
- Palmitic Acid affects glucose metabolic process, in Hep G2 Cells (PMID 39296152)
- [Palmitic Acid affects glucose metabolic process] which results in decreased metabolism of Glucose, in Hep G2 Cells (PMID 39296152)
- [Palmitic Acid affects glucose metabolic process] which results in increased abundance of Glucose, in Hep G2 Cells (PMID 39296152)
- [Palmitic Acid co-treated with Arsenic] affects glucose metabolic process, in Hep G2 Cells (PMID 33736254)
- [[Palmitic Acid co-treated with Arsenic] affects glucose metabolic process] which results in increased abundance of Glucose, in Hep G2 Cells (PMID 33736254)
- cyanidin-3-O-beta-glucopyranoside inhibits the reaction [Palmitic Acid results in increased glutathione metabolic process], in Human Umbilical Vein Endothelial Cells (PMID 26422990)
- cyanidin-3-O-beta-glucopyranoside inhibits the reaction [[Palmitic Acid results in increased glutathione metabolic process] which results in decreased abundance of Glutathione], in Human Umbilical Vein Endothelial Cells (PMID 26422990)
- [Palmitic Acid co-treated with Arsenic] affects glutathione metabolic process, in Hep G2 Cells (PMID 33736254)
- [[Palmitic Acid co-treated with Arsenic] affects glutathione metabolic process] which results in increased abundance of Glutathione, in Hep G2 Cells (PMID 33736254)
- Palmitic Acid results in increased glutathione metabolic process, in Human Umbilical Vein Endothelial Cells (PMID 26422990)
- [Palmitic Acid results in increased glutathione metabolic process] which results in decreased abundance of Glutathione, in Human Umbilical Vein Endothelial Cells (PMID 26422990)
- ginkgolide B inhibits the reaction [[Palmitic Acid co-treated with Oleic Acid] results in decreased glutathione peroxidase activity], in Hep G2 Cells (PMID 32976958)
- [Palmitic Acid co-treated with Oleic Acid] results in decreased glutathione peroxidase activity, in Hep G2 Cells (PMID 32976958)
- [Palmitic Acid co-treated with Arsenic] affects glycerol metabolic process, in Hep G2 Cells (PMID 33736254)
- [[Palmitic Acid co-treated with Arsenic] affects glycerol metabolic process] which results in increased abundance of Glycerol, in Hep G2 Cells (PMID 33736254)
- [Palmitic Acid co-treated with Arsenic] affects glycine metabolic process, in Hep G2 Cells (PMID 33736254)
- [[Palmitic Acid co-treated with Arsenic] affects glycine metabolic process] which results in increased abundance of Glycine, in Hep G2 Cells (PMID 33736254)
- ferric ammonium citrate inhibits the reaction [[Palmitic Acid affects iron ion homeostasis] which results in decreased abundance of Iron], in Hep G2 Cells (PMID 32283200)
- Palmitic Acid affects iron ion homeostasis, in Hep G2 Cells (PMID 32283200)
- [Palmitic Acid affects iron ion homeostasis] which results in decreased abundance of Iron, in Hep G2 Cells (PMID 32283200)
- caryophyllene inhibits the reaction [Palmitic Acid results in increased lactate dehydrogenase activity], in Hep G2 Cells, Extracellular Matrix (PMID 27234712)
- Palmitic Acid results in increased lactate dehydrogenase activity, in Hep G2 Cells, Extracellular Matrix (PMID 27234712)
- [Cadmium Chloride results in increased abundance of Cadmium] promotes the reaction [Palmitic Acid results in increased lactic acid secretion], in Hep G2 Cells, Extracellular Fluid (PMID 39296152)
- Palmitic Acid results in increased lactic acid secretion, in Hep G2 Cells, Extracellular Fluid (PMID 39296152)
- [Palmitic Acid co-treated with Arsenic] affects L-ascorbic acid metabolic process, in Hep G2 Cells (PMID 33736254)
- [[Palmitic Acid co-treated with Arsenic] affects L-ascorbic acid metabolic process] which results in increased abundance of Ascorbic Acid, in Hep G2 Cells (PMID 33736254)
- caryophyllene inhibits the reaction [Palmitic Acid results in increased L-aspartate:2-oxoglutarate aminotransferase activity], in Hep G2 Cells, Extracellular Matrix (PMID 27234712)
- ginkgolide B inhibits the reaction [[Palmitic Acid co-treated with Oleic Acid] results in increased L-aspartate:2-oxoglutarate aminotransferase activity], in Hep G2 Cells (PMID 32976958)
- [Palmitic Acid co-treated with Oleic Acid] results in increased L-aspartate:2-oxoglutarate aminotransferase activity, in Hep G2 Cells (PMID 32976958)
- Palmitic Acid results in increased L-aspartate:2-oxoglutarate aminotransferase activity, in Hep G2 Cells, Extracellular Matrix (PMID 27234712)
- caryophyllene inhibits the reaction [Palmitic Acid results in increased lipid biosynthetic process], in Hep G2 Cells, Intracellular Space (PMID 27234712)
- CNR2 protein affects the reaction [caryophyllene inhibits the reaction [Palmitic Acid results in increased lipid biosynthetic process]], in Hep G2 Cells, Intracellular Space (PMID 27234712)
- dorsomorphin inhibits the reaction [caryophyllene inhibits the reaction [Palmitic Acid results in increased lipid biosynthetic process]], in Hep G2 Cells, Intracellular Space (PMID 27234712)
- gardenin A inhibits the reaction [[Oleic Acid co-treated with Palmitic Acid] results in increased lipid biosynthetic process], in Hep G2 Cells (PMID 28351695)
- iodopravadoline inhibits the reaction [caryophyllene inhibits the reaction [Palmitic Acid results in increased lipid biosynthetic process]], in Hep G2 Cells, Intracellular Space (PMID 27234712)
- [Oleic Acid co-treated with Palmitic Acid] results in increased lipid biosynthetic process, in Hep G2 Cells (PMID 28351695)
- [Palmitic Acid co-treated with Oleic Acid] affects lipid biosynthetic process, in Hep G2 Cells, Spheroids, Cellular (PMID 38735451)
- [[Palmitic Acid co-treated with Oleic Acid] affects lipid biosynthetic process] which results in increased abundance of Lipids, in Hep G2 Cells, Spheroids, Cellular (PMID 38735451)
- Palmitic Acid results in increased lipid biosynthetic process, in Hep G2 Cells, Intracellular Space (PMID 27234712)
- Plant Extracts inhibits the reaction [Palmitic Acid results in increased lipid biosynthetic process], in Hep G2 Cells, Intracellular Space (PMID 27234712)
- STO 609 inhibits the reaction [caryophyllene inhibits the reaction [Palmitic Acid results in increased lipid biosynthetic process]], in Hep G2 Cells, Intracellular Space (PMID 27234712)
- decabromobiphenyl ether promotes the reaction [[[osteum co-treated with Palmitic Acid] affects lipid catabolic process] which results in increased abundance of Malondialdehyde], in Hep G2 Cells (PMID 34757160)
- ginkgolide B inhibits the reaction [[[Palmitic Acid co-treated with Oleic Acid] affects lipid catabolic process] which results in increased abundance of Malondialdehyde], in Hep G2 Cells (PMID 32976958)
- [osteum co-treated with Palmitic Acid] affects lipid catabolic process, in Hep G2 Cells (PMID 34757160)
- [[osteum co-treated with Palmitic Acid] affects lipid catabolic process] which results in increased abundance of Malondialdehyde, in Hep G2 Cells (PMID 34757160)
- [Palmitic Acid co-treated with Oleic Acid] affects lipid catabolic process, in Hep G2 Cells (PMID 32976958)
- [[Palmitic Acid co-treated with Oleic Acid] affects lipid catabolic process] which results in increased abundance of Malondialdehyde, in Hep G2 Cells (PMID 32976958)
- 4-(4-fluorophenyl)sulfonyl-5-methylthio-2-phenyloxazole analog inhibits the reaction [[Palmitic Acid co-treated with Oleic Acid] results in increased lipid droplet formation], in HeLa Cells (PMID 29650965)
- 4-(4-fluorophenyl)sulfonyl-5-methylthio-2-phenyloxazole inhibits the reaction [[Palmitic Acid co-treated with Oleic Acid] results in increased lipid droplet formation], in HeLa Cells (PMID 29650965)
- ATG7 protein affects the reaction [4-(4-fluorophenyl)sulfonyl-5-methylthio-2-phenyloxazole analog inhibits the reaction [[Palmitic Acid co-treated with Oleic Acid] results in increased lipid droplet formation]], in HeLa Cells (PMID 29650965)
- ATG7 protein affects the reaction [4-(4-fluorophenyl)sulfonyl-5-methylthio-2-phenyloxazole inhibits the reaction [[Palmitic Acid co-treated with Oleic Acid] results in increased lipid droplet formation]], in HeLa Cells (PMID 29650965)
- bafilomycin A inhibits the reaction [4-(4-fluorophenyl)sulfonyl-5-methylthio-2-phenyloxazole analog inhibits the reaction [[Palmitic Acid co-treated with Oleic Acid] results in increased lipid droplet formation]], in HeLa Cells (PMID 29650965)
- bafilomycin A inhibits the reaction [4-(4-fluorophenyl)sulfonyl-5-methylthio-2-phenyloxazole inhibits the reaction [[Palmitic Acid co-treated with Oleic Acid] results in increased lipid droplet formation]], in HeLa Cells (PMID 29650965)
- [Cyclosporine co-treated with Tacrolimus] inhibits the reaction [4-(4-fluorophenyl)sulfonyl-5-methylthio-2-phenyloxazole inhibits the reaction [[Palmitic Acid co-treated with Oleic Acid] results in increased lipid droplet formation]], in HeLa Cells (PMID 29650965)
- [decabromobiphenyl ether co-treated with osteum co-treated with Palmitic Acid] results in increased lipid droplet formation, in Hep G2 Cells (PMID 34757160)
- Diosgenin inhibits the reaction [MTOR protein promotes the reaction [[Oleic Acid co-treated with Palmitic Acid] results in increased lipid droplet formation]], in Hep G2 Cells (PMID 39536891)
- Diosgenin inhibits the reaction [[Oleic Acid co-treated with Palmitic Acid] results in increased lipid droplet formation], in Hep G2 Cells (PMID 39536891)
- dorsomorphin inhibits the reaction [Huangqin-Tang inhibits the reaction [Palmitic Acid results in increased lipid droplet formation]], in Sebaceous Glands, Cell Line (PMID 37142143)
- Escin inhibits the reaction [[Palmitic Acid co-treated with Oleic Acid] results in increased lipid droplet formation], in Hep G2 Cells (PMID 36905866)
- Fenofibrate inhibits the reaction [[Fructose co-treated with Palmitic Acid] results in increased lipid droplet formation], in Hep G2 Cells (PMID 32730863)
- [Fructose co-treated with Palmitic Acid] results in increased lipid droplet formation, in Hep G2 Cells (PMID 32730863)
- ginkgolide B inhibits the reaction [[Palmitic Acid co-treated with Oleic Acid] results in increased lipid droplet formation], in Hep G2 Cells (PMID 32976958)
- [Glucose co-treated with Palmitic Acid] results in increased lipid droplet formation, in Kidney Tubules, Proximal, Cell Line, Transformed (PMID 39265716)
- Huangqin-Tang inhibits the reaction [Palmitic Acid results in increased lipid droplet formation], in Sebaceous Glands, Cell Line (PMID 37142143)
- intybin inhibits the reaction [[[Palmitic Acid co-treated with Oleic Acid] results in increased abundance of Fatty Acids, Nonesterified] which results in increased lipid droplet formation], in Hep G2 Cells (PMID 36055749)
- lactucin inhibits the reaction [[[Palmitic Acid co-treated with Oleic Acid] results in increased abundance of Fatty Acids, Nonesterified] which results in increased lipid droplet formation], in Hep G2 Cells (PMID 36055749)
- lalistat 2 inhibits the reaction [4-(4-fluorophenyl)sulfonyl-5-methylthio-2-phenyloxazole analog inhibits the reaction [[Palmitic Acid co-treated with Oleic Acid] results in increased lipid droplet formation]], in HeLa Cells (PMID 29650965)
- lalistat 2 inhibits the reaction [4-(4-fluorophenyl)sulfonyl-5-methylthio-2-phenyloxazole inhibits the reaction [[Palmitic Acid co-treated with Oleic Acid] results in increased lipid droplet formation]], in HeLa Cells (PMID 29650965)
- MTOR protein inhibits the reaction [Diosgenin inhibits the reaction [[Oleic Acid co-treated with Palmitic Acid] results in increased lipid droplet formation]], in Hep G2 Cells (PMID 39536891)
- MTOR protein promotes the reaction [[Oleic Acid co-treated with Palmitic Acid] results in increased lipid droplet formation], in Hep G2 Cells (PMID 39536891)
- NFE2L2 protein affects the reaction [ginkgolide B inhibits the reaction [[Palmitic Acid co-treated with Oleic Acid] results in increased lipid droplet formation]], in Hep G2 Cells (PMID 32976958)
- [Oleic Acid co-treated with Palmitic Acid] results in increased lipid droplet formation, in Liver, Cell Line (PMID 37046073)
- [Oleic Acid co-treated with Palmitic Acid] results in increased lipid droplet formation, in Hep G2 Cells (PMID 39536891)
- Orlistat inhibits the reaction [4-(4-fluorophenyl)sulfonyl-5-methylthio-2-phenyloxazole inhibits the reaction [[Palmitic Acid co-treated with Oleic Acid] results in increased lipid droplet formation]], in HeLa Cells (PMID 29650965)
- [osteum co-treated with Palmitic Acid] results in increased lipid droplet formation, in Hep G2 Cells (PMID 34757160)
- [Palmitic Acid co-treated with Arsenic] results in increased lipid droplet formation, in Hep G2 Cells (PMID 33736254)
- [Palmitic Acid co-treated with Oleic Acid] promotes the reaction [2,2',4,4'-tetrabromodiphenyl ether results in increased lipid droplet formation], in THP-1 Cells, Macrophages (PMID 35575305)
- [[Palmitic Acid co-treated with Oleic Acid] results in increased abundance of Fatty Acids, Nonesterified] which results in increased lipid droplet formation, in Hep G2 Cells (PMID 36055749)
- [Palmitic Acid co-treated with Oleic Acid] results in increased lipid droplet formation, in Liver, Cell Line, Tumor (PMID 30547786)
- [Palmitic Acid co-treated with Oleic Acid] results in increased lipid droplet formation, in Hep G2 Cells (PMID 32976958, 36905866, 39778647)
- [Palmitic Acid co-treated with Oleic Acid] results in increased lipid droplet formation, in HeLa Cells (PMID 29650965)
- Palmitic Acid promotes the reaction [[THRA protein co-treated with Triiodothyronine] results in increased lipid droplet formation], in Hep G2 Cells (PMID 24262987)
- Palmitic Acid results in increased lipid droplet formation, in Hep G2 Cells, Cytoplasm (PMID 30958623)
- Palmitic Acid results in increased lipid droplet formation, in Sebaceous Glands, Cell Line (PMID 37142143)
- Palmitic Acid results in increased lipid droplet formation, in Hep G2 Cells (PMID 38431059)
- T 0070907 inhibits the reaction [[Palmitic Acid co-treated with Oleic Acid] promotes the reaction [2,2',4,4'-tetrabromodiphenyl ether results in increased lipid droplet formation]], in THP-1 Cells, Macrophages (PMID 35575305)
- TFEB protein affects the reaction [4-(4-fluorophenyl)sulfonyl-5-methylthio-2-phenyloxazole inhibits the reaction [[Palmitic Acid co-treated with Oleic Acid] results in increased lipid droplet formation]], in HeLa Cells (PMID 29650965)
- [Vitamin A co-treated with Palmitic Acid] results in increased lipid droplet organization, in Hepatic Stellate Cells, Cell Line (PMID 26860701)
- 2-(2,6-dimethyl-4-(3-(4-(methylthio)phenyl)-3-oxo-1-propenyl)phenoxyl)-2-methylpropanoic acid inhibits the reaction [[[osteum co-treated with Palmitic Acid co-treated with Glucose co-treated with INS protein co-treated with TNF protein co-treated with IL1B protein co-treated with TNF protein] affects lipid metabolic process] which results in increased abundance of Lipids], in Hepatocytes, Cells, Cultured, Intracellular Space (PMID 32613381)
- 2-(2,6-dimethyl-4-(3-(4-(methylthio)phenyl)-3-oxo-1-propenyl)phenoxyl)-2-methylpropanoic acid inhibits the reaction [[[osteum co-treated with Palmitic Acid co-treated with Glucose co-treated with INS protein co-treated with TNF protein co-treated with IL1B protein co-treated with TNF protein] affects lipid metabolic process] which results in increased abundance of Lipids], in Foreskin, Stem Cells, Hepatocytes, Cells, Cultured, Intracellular Space (PMID 32613381)
- Agmatine inhibits the reaction [[Palmitic Acid affects lipid metabolic process] which results in increased abundance of Cholesterol], in Microvessels, Endothelial Cells, Cell Line (PMID 35747990)
- Agmatine inhibits the reaction [[Palmitic Acid affects lipid metabolic process] which results in increased abundance of Triglycerides], in Microvessels, Endothelial Cells, Cell Line (PMID 35747990)
- dorsomorphin inhibits the reaction [Agmatine inhibits the reaction [[Palmitic Acid affects lipid metabolic process] which results in increased abundance of Cholesterol]], in Microvessels, Endothelial Cells, Cell Line (PMID 35747990)
- dorsomorphin inhibits the reaction [Agmatine inhibits the reaction [[Palmitic Acid affects lipid metabolic process] which results in increased abundance of Triglycerides]], in Microvessels, Endothelial Cells, Cell Line (PMID 35747990)
- Fenofibrate promotes the reaction [[[osteum co-treated with Palmitic Acid co-treated with Glucose co-treated with INS protein co-treated with TNF protein co-treated with IL1B protein co-treated with TNF protein] affects lipid metabolic process] which results in increased abundance of Lipids], in Foreskin, Stem Cells, Hepatocytes, Cells, Cultured, Intracellular Space (PMID 32613381)
- [osteum co-treated with Palmitic Acid co-treated with Glucose co-treated with INS protein co-treated with TNF protein co-treated with IL1B protein co-treated with TNF protein] affects lipid metabolic process, in Hep G2 Cells, Intracellular Space (PMID 32613381)
- [osteum co-treated with Palmitic Acid co-treated with Glucose co-treated with INS protein co-treated with TNF protein co-treated with IL1B protein co-treated with TNF protein] affects lipid metabolic process, in Hepatocytes, Cell Line, Intracellular Space (PMID 32613381)
- [osteum co-treated with Palmitic Acid co-treated with Glucose co-treated with INS protein co-treated with TNF protein co-treated with IL1B protein co-treated with TNF protein] affects lipid metabolic process, in Foreskin, Stem Cells, Hepatocytes, Cells, Cultured, Intracellular Space (PMID 32613381)
- [osteum co-treated with Palmitic Acid co-treated with Glucose co-treated with INS protein co-treated with TNF protein co-treated with IL1B protein co-treated with TNF protein] affects lipid metabolic process, in Hepatocytes, Cells, Cultured, Intracellular Space (PMID 32613381)
- [[osteum co-treated with Palmitic Acid co-treated with Glucose co-treated with INS protein co-treated with TNF protein co-treated with IL1B protein co-treated with TNF protein] affects lipid metabolic process] which results in increased abundance of Lipids, in Hep G2 Cells, Intracellular Space (PMID 32613381)
- [[osteum co-treated with Palmitic Acid co-treated with Glucose co-treated with INS protein co-treated with TNF protein co-treated with IL1B protein co-treated with TNF protein] affects lipid metabolic process] which results in increased abundance of Lipids, in Hepatocytes, Cell Line, Intracellular Space (PMID 32613381)
- [[osteum co-treated with Palmitic Acid co-treated with Glucose co-treated with INS protein co-treated with TNF protein co-treated with IL1B protein co-treated with TNF protein] affects lipid metabolic process] which results in increased abundance of Lipids, in Foreskin, Stem Cells, Hepatocytes, Cells, Cultured, Intracellular Space (PMID 32613381)
- [[osteum co-treated with Palmitic Acid co-treated with Glucose co-treated with INS protein co-treated with TNF protein co-treated with IL1B protein co-treated with TNF protein] affects lipid metabolic process] which results in increased abundance of Lipids, in Hepatocytes, Cells, Cultured, Intracellular Space (PMID 32613381)
- Palmitic Acid affects lipid metabolic process, in Microvessels, Endothelial Cells, Cell Line (PMID 35747990)
- [Palmitic Acid affects lipid metabolic process] which results in increased abundance of Cholesterol, in Microvessels, Endothelial Cells, Cell Line (PMID 35747990)
- [Palmitic Acid affects lipid metabolic process] which results in increased abundance of Triglycerides, in Microvessels, Endothelial Cells, Cell Line (PMID 35747990)
- Pioglitazone inhibits the reaction [[[osteum co-treated with Palmitic Acid co-treated with Glucose co-treated with INS protein co-treated with TNF protein co-treated with IL1B protein co-treated with TNF protein] affects lipid metabolic process] which results in increased abundance of Lipids], in Hep G2 Cells, Intracellular Space (PMID 32613381)
- Pioglitazone inhibits the reaction [[[osteum co-treated with Palmitic Acid co-treated with Glucose co-treated with INS protein co-treated with TNF protein co-treated with IL1B protein co-treated with TNF protein] affects lipid metabolic process] which results in increased abundance of Lipids], in Hepatocytes, Cells, Cultured, Intracellular Space (PMID 32613381)
- Pioglitazone inhibits the reaction [[[osteum co-treated with Palmitic Acid co-treated with Glucose co-treated with INS protein co-treated with TNF protein co-treated with IL1B protein co-treated with TNF protein] affects lipid metabolic process] which results in increased abundance of Lipids], in Foreskin, Stem Cells, Hepatocytes, Cells, Cultured, Intracellular Space (PMID 32613381)
- (R)-2-(3-((benzoxazol-2-yl-d4 (3-(4-methoxyphenoxy-d7)propyl)amino)methyl)phenoxy) butanoic acid inhibits the reaction [[[osteum co-treated with Palmitic Acid co-treated with Glucose co-treated with INS protein co-treated with TNF protein co-treated with IL1B protein co-treated with TNF protein] affects lipid metabolic process] which results in increased abundance of Lipids], in Hep G2 Cells, Intracellular Space (PMID 32613381)
- (R)-2-(3-((benzoxazol-2-yl-d4 (3-(4-methoxyphenoxy-d7)propyl)amino)methyl)phenoxy) butanoic acid inhibits the reaction [[[osteum co-treated with Palmitic Acid co-treated with Glucose co-treated with INS protein co-treated with TNF protein co-treated with IL1B protein co-treated with TNF protein] affects lipid metabolic process] which results in increased abundance of Lipids], in Hepatocytes, Cells, Cultured, Intracellular Space (PMID 32613381)
